Serine metabolism in Homo sapiens
Subsystem of Bordbar2011_TissueSpecific-Myocyte_MetablicNetwork (BioModels MODEL1111070002), a genome-scale metabolic model of Homo sapiens. It holds 1 reaction and 1 gene.

- L-Serine => Ammonium + Pyruvate in the cytoplasm. L-serine deaminase (EC 4.3.1.15, 4.3.1.17, 4.3.1.19), encoded by NM_006843.2.